Receptor: GDF3
Organism: Homo sapiens
Protein name: Growth/differentiation factor 3

Ligands in cell-cell communication lists:
FST (Follistatin): listed by OmniPath ligrecextra; stimulation
INHBA (Inhibin beta A chain): listed by OmniPath ligrecextra; inhibition
INHBB (Inhibin beta B chain): listed by OmniPath ligrecextra; inhibition
INHBC (Inhibin beta C chain): listed by OmniPath ligrecextra; inhibition
INHBE (Inhibin beta E chain): listed by OmniPath ligrecextra; inhibition
LEFTY1 (Left-right determination factor 1): listed by OmniPath ligrecextra; inhibition
LEFTY2 (Left-right determination factor 2): listed by OmniPath ligrecextra; inhibition